GP2: pathway-derived functional interactions
Reactome functional interaction network. Organism: Homo sapiens.

GP2 is acted on by [catalysis] GPLD1.